Type: protein
Organism: Homo sapiens

Targets:
- [this protein] up-regulates the activity of GNA12 by binding. PMID 31160049, PMID 31142646
- [this protein] up-regulates the activity of GNA13 by binding. PMID 31160049
- [this protein] up-regulates the activity of GNA14 by binding. PMID 31160049
- [this protein] up-regulates the activity of GNAI1 by binding. PMID 31160049, PMID 31142646
- [this protein] up-regulates the activity of GNAI3 by binding. PMID 31160049
- [this protein] up-regulates the activity of GNAO1 by binding. PMID 31160049
- [this protein] up-regulates the activity of GNAZ by binding. PMID 31160049

Regulator: P2RY10
Identifier: O00398
Protein name: Putative P2Y purinoceptor 10